A drug

## Properties
Formula: C20H18NO4. Cl. xH2O

## Efficacy
Antidiarrheal

The drug described above: Berberine chloride hydrate (JP18)
KEGG drug D01250
Also called: Kyoberin (TN)

## Classification
Therapeutic category of drugs in Japan > 2  Agents affecting individual organs > 23  Digestive organ agents > 231  Antidiarrheals, intestinal regulators > 2314  Berberines
Classification of Japanese OTC drugs > Agents for digestive organs > 16 Antidiarrheals
Risk category of Japanese OTC drugs > Second-class OTC drugs > Inorganic and organic chemicals > Berberine
Risk category of Japanese OTC drugs > Third-class OTC drugs > Inorganic and organic chemicals > Coptis rhizome
Drugs listed in the Japanese Pharmacopoeia > Chemicals

## Comment
Therapeutic category: 2314
Chemical structure group: DG01773
Product (DG01773): D01250<JP> D03293<JP>
Product (mixture): D04362<JP>

## Cross-references
PubChem: 7848313
LigandBox: D01250
